Regulation of TNFR1 signaling (part 1 of 4)

Organism: Homo sapiens
Source: Reactome R-HSA-5357905; GO: regulation of tumor necrosis factor-mediated signaling pathway (GO:0010803)

Parent pathway: TNF signaling

Tumor necrosis factor-alpha (TNFα) is an inflammatory cytokine, that activates either cell survival (e.g.,inflammation, proliferation) or cell death upon association with TNF receptor 1 (TNFR1). Stimuli and the cellular context dictate cell fate decisions between survival and death which rely on tightly regulated mechanisms with checkpoints on many levels. The TNFR1 signaling is controlled by the interplay between post-translational modifications such as proteolytic processing by active caspases or ubiquitination/deubiquitination by LUBAC or CYLD ubiquitin-editing complexes. TNFR1-mediated NFkappaB activation leads to the pro-survival transcriptional program that is both anti-apoptotic and highly proinflammatory. The constitutive NFkappaB or AP1 activation may lead to excessive inflammation which has been associated with a variety of aggressive tumor types (Jackson-Bernitsas DG et al. 2007; Zhang JY et al. 2007). Thus, the tight regulation of TNFα:TNFR1 signaling is required to ensure the appropriate cell response to stimuli.
Evidence (PubMed): 17440097, 11432772, 12724336, 16953224, 22435550

Steps, following the curated links (steps without a link are placed after those that make their inputs), 41 in all:

1. LUBAC binds CFLAR
The linear ubiquitin chain assembly complex (LUBAC) is a RING between RING (RBR) E3 ligase complex composed of two E3 ubiquitin ligases HOIL-1L (RBCK1) and HOIP (RNF31) and an adaptor protein SHARPIN (Kirisako T et al. 2006; Walczak H et al. 2012; Rittinger K & Ikeda F 2017; Carvajal AR et al. 2021). The catalytic activity of LUBAC specifically generates Met1 (M1)-linked (also known as linear) polyubiquitin (polyUb) chains. The formation of mixed K63-/M1-linked heterotypic chains by LUBAC was also detected (Dittmar G & Winklhofer KF 2019; Carvajal AR et al. 2021). LUBAC regulates TNFα-induced TNFR1 signaling pathway through conjugating M1-linked polyUb to different components downstream of TNFR1 (Haas TL et al. 2009). CASP8 and FADD-like apoptosis regulator (CFLAR, also known as cellular FLICE-like inhibitory protein (cFLIP)) has been identified as the LUBAC substrate (Tang Y et la. 2018). RNF31 (HOIP), the catalytic subunit of LUBAC, co-immunoprecipitated with CFLAR (cFLIP) upon co-expression of tagged proteins in human embryonic kidney 293T (HEK293T) cells (Tang Y et la. 2018). The interaction between CFLAR and RNF31 and SHARPIN was detected in TNFα-induced HeLa cells stably expressing FLAG-CFLAR. Similarly, TNFα induced endogenous interaction between RNF31 and CFLAR in human immortalized T lymphocytes (Jurkat cells). Mutagenesis analysis revealed that the RBR domain of RNF31 and death effector domain 1 (DED1) of CFLAR (cFLIP) are critical for the RNF31:CFLAR interaction. Further, CFLAR was found to degrade faster in HOIP (RNF31)-deficient TNFα-induced HeLa cells (Tang Y et la. 2018). These data suggest that LUBAC binds CFLAR (cFLIP) to regulate CFLAR stability through M1-linked polyubiquitination of CFLAR (cFLIP(L)).
Ub:UBE2L3 + CFLAR(1-480) + LUBAC -> CFLAR:LUBAC:Ub:UBE2D3
Takes place in: cytosol
Where:
  Ub:UBE2L3 = complex of Ub-C86-UBE2L3, ubiquitin
  Ub-C86-UBE2L3: with S-(glycyl)-L-cysteine (Cys-Gly) at 86
  ubiquitin = any of RPS27A(1-76), UBA52(1-76), UBB(1-76), UBB(77-152), UBB(153-228), UBC(1-76), UBC(77-152), UBC(153-228), UBC(229-304), UBC(305-380), UBC(381-456), UBC(457-532), UBC(533-608), UBC(609-684)
  LUBAC = complex of RBCK1, RNF31, SHARPIN
  CFLAR:LUBAC:Ub:UBE2D3 = complex of Ub:UBE2L3, CFLAR(1-480), LUBAC
Evidence (PubMed): 22420778, 28446710, 34142657, 17006537, 31998699, 30361438, 20005846
Leads to: step 2

2. LUBAC ubiquitinates CFLAR at K351, K353
The linear ubiquitin chain assembly complex (LUBAC) is a RING between RING (RBR) E3 ligase complex composed of two E3 ubiquitin ligases HOIL-1L (RBCK1) and HOIP (RNF31) and an adaptor protein SHARPIN (Kirisako T et al. 2006; Walczak H et al. 2012; Rittinger K & Ikeda F 2017; Carvajal AR et al. 2021; Fuseya Y & Iwai K 2021). The catalytic activity of LUBAC specifically generates Met1 (M1)-linked (also known as linear) polyubiquitin (polyUb) chains. The formation of mixed K63-/M1-linked heterotypic chains by LUBAC was also detected (Dittmar G & Winklhofer KF 2019; Carvajal AR et al. 2021). LUBAC regulates TNFα-induced TNFR1 signaling pathway through conjugating M1-linked polyUb to different components downstream of TNFR1 (Gerlach B et al. 2011; Haas TL et al. 2009). CASP8 and FADD-like apoptosis regulator (CFLAR, also known as cellular FLICE-like inhibitory protein (cFLIP)) has been identified as the LUBAC substrate (Tang Y et la. 2018). Co-immunoprecipitation analysis revealed that CFLAR interacts with the components of LUBAC in human cells. In vitro ubiquitination assay showed that LUBAC in combination with UBE1 (E1) and UBE2D3 (E2) conjugates M1-linked ubiquitination chains to CFLAR (cFLIP) (Tang Y et la. 2018). UBE2L3 was also reported to function as E2-conjugating enzyme for LUBAC (Lewis MJ et al. 2015; Fu B et al. 2014). UBE2L3, but not UBE2D3, associated with RBCK1 (HOIL-1L) subunit of the LUBAC complex to facilitate the assembly of linear pUb chains in human embryonic kidney 293T (HEK293T) and HeLa cells (Fu B et al. 2014). Overexpression of LUBAC components promoted linear polyUb of CFLAR and RIPK1 in HEK293T cells (Tang Y et la. 2018). Mutagenesis analysis showed that the catalytic activity of RNF31 (LUBAC) is critical for attachment of M1-linked polyUb chains to CFLAR. Further, LUBAC-mediated M1-linked polyubiquitination stabilized cFLIP by competing with K48–linked ubiquitination of cFLIP in HeLa cells. Site-directed mutagenesis identified K351 and K353 as the main M1-linked ubiquitination sites of CFLAR (cFLIP) (Tang Y et la. 2018).
CFLAR (cFLIP) is expressed in two major isoforms cFLIP long (FLIP(L)) and cFLIP short (FLIP(S)). While both cFLIP(L) and cFLIP(S) form heterodimers with procaspase-8, they differentially control caspase-8 activation. FLIP(L) interacts with procaspase-8 through both death effector domain (DED) and caspase-like domain (CLD). The procaspase-8 catalytic domain prefers heterodimerization with the CLD of FLIP(L) over homodimerization with catalytic domains of other procaspase-8 molecules (Boatright KM et al. 2004; Yu JW et al. 2009). The regulatory function of cFLIP(L) (CFLAR) has been found to differ depending on its expression levels. cFLIP(L) was shown to inhibit death receptor (DR)-mediated apoptosis only when expressed at high levels, while low cell levels of FLIP(L) enhanced DR signaling to apoptosis (Boatright KM et al. 2004; Okano H et al. 2003; Yerbes R et al. 2011; Hughes MA et al. 2016). Further, CFLAR was found to degrade faster in HOIP (RNF31)-deficient TNFα-induced HeLa cells (Tang Y et la. 2018). These data suggest that LUBAC-catalyzed M1-linked polyubiquitination of CFLAR (cFLIP(L)) stabilizes CFLAR (cFLIP) protecting cells from TNFα-induced cell death (Tang Y et la. 2018).
This Reactome event shows LUBAC-mediated M1-linked polyubiquitination of CFLAR (cFLIP) at K351 and K353 in the presence of Ub:UBE2L3.
CFLAR:LUBAC:Ub:UBE2D3 -> LUBAC + Ub-C86-UBE2L3 + M1polyUb-K351,K353-CFLAR(1-480)
Takes place in: cytosol
Where:
  M1polyUb-K351,K353-CFLAR(1-480): with ubiquitinylated lysine at 351, ubiquitinylated lysine at 353
Evidence (PubMed): 22420778, 28446710, 34685685, 12861043, 20951169, 17006537, 26990987, 20005846, 24060851, 34142657, 19416807, 31998699, 21455173, 25640675, 15209560, 30361438

3. SPATA2 links CYLD to LUBAC
Genome-wide siRNA screening identified spermatogenesis-associated protein 2 (SPATA2 ) as a gene involved in mediating necroptosis (Hitomi J et al. 2008). Under steady-state conditions, SPATA2 was shown to interact with deubiquitinating enzyme CYLD and HOIP, the catalytic subunit of the linear ubiquitin chain assembly complex (LUBAC) (Wagner SA et al. 2016; Elliott PR et al. 2016; reviewed in Schlicher L et al. 2017). Structural and biochemical studies revealed that the N-terminal PNGase/UBA or UBX (PUB) domain of SPATA2 interacts with the USP domain of CYLD, whereas the C-terminal PUB-interacting motif (PIM) of SPATA2 binds the PUB domain of HOIP (reviewed in Schlicher L et al. 2017; Elliott PR et al. 2016; Kupka S et al. 2016; Schlicher L et al. 2016). In TNFα-stimulated human and mouse cells, CYLD:SPATA2:LUBAC is rapidly recruited into the TNFR1 signaling complex (Wagner SA et al. 2016; Elliott PR et al. 2016; Kupka S et al. 2016; Schlicher L et al. 2016; Wei R et al. 2017; reviewed in Schlicher L et al. 2017). Knockdown of SPATA2 selectively abolished CYLD interaction with the TNFR1 complex, without abolishing binding of LUBAC components (Wagner SA et al. 2016). Within the TNFR1 signaling complex, SPATA2 promotes the deubiquitinase activity of CYLD resulting in CYLD-mediated removal of Met1- and K63-linked polyubiquitin chains from specific substrates such as RIPK1 (Wei R et al. 2017). SPATA2 deficiency increased the Met1-linked ubiquitination of RIPK1, which resulted in inhibition of RIPK1 kinase activity and RIPK1-mediated cell death in mouse cells (Wei R et al. 2017). SPATA2 deficiency promoted the production of proinflammatory cytokines in TNFα-treated mice in vivo (Wei R et al. 2017). Further, SPATA2 deficiency protected against TNF-induced cell death in human and mouse cells (Wagner SA et al. 2016; Kupka S et al. 2016; Schlicher L et al. 2016; Wei R et al. 2017). These data suggest that SPATA2 regulates inflammatory signaling and cell death program via linking CYLD and LUBAC to limit LUBAC-mediated Met1-Ub.
The Reactome event shows the formation of the CYLD:SPATA2:LUBAC complex. The stoichiometry of the trimeric CYLD:SPATA2:LUBAC complex is shown as 2:2:2 (Elliott PR et al. 2016).
2 CYLD + 2 SPATA2 + 2 LUBAC -> CYLD:SPATA2:LUBAC
Takes place in: cytosol
Where:
  CYLD:SPATA2:LUBAC = complex of 2 CYLD, 2 SPATA2, 2 LUBAC
Evidence (PubMed): 27458237, 28282038, 28701375, 19109899, 27591049, 27307491, 27545878
Leads to: step 4

4. CYLD:SPATA2:LUBAC binds TNFR1 signaling complex
The N-terminal methionine-linked ubiquitin (Met1-Ub) chains, or linear Ub chains, are conjugated to target proteins by the linear ubiquitin chain assembly complex (LUBAC) composed of HOIL-1L, HOIP, and SHARPIN (Kirisako T et al. 2006; Walczak H et al. 2012). LUBAC and linear polyubiquitination has been implicated in the regulation of innate immunity and cell death (Tokunaga F et al. 2011; Gerlach B et al. 2011). LUBAC activity is regulated by deubiquitinases (DUBs) such as OTULIN and CYLD, which hydrolyze Ub chains to reverse the modification of target proteins (Takiuchi T et al. 2014). OTULIN and CYLD associate with HOIP, the catalytic subunit of LUBAC, to cleave Ub chains in a linkage-specific fashion. OTULIN exclusively hydrolyzes Met1-Ub, while CYLD disassembles both Met1-Ub and Lys63-Ub (Fiil BK et al. 2013; Harhaj EW and Dixit VM 2012; Hrdinka M et al. 2016; Sato Y 2022). The CYLD interaction with LUBAC is facilitated by spermatogenesis-associated protein 2 (SPATA2) (Elliott PR et al. 2016; Kupka S et al. 2016; Schlicher L et al. 2016; Wagner SA et al. 2016). Genome-wide siRNA screen identified SPATA2 as a gene involved in mediating necroptosis (Hitomi J et al. 2008). Structural and biochemical studies revealed that the N-terminal PNGase/UBA or UBX (PUB) domain of SPATA2 interacts with the Ub-specific protease (USP) domain of CYLD, whereas the C-terminal PUB-interacting motif (PIM) of SPATA2 binds the PUB domain of HOIP (reviewed in Schlicher L et al. 2017; Elliott PR et al. 2016; Kupka S et al. 2016; Schlicher L et al. 2016). Under steady-state conditions, SPATA2 was found to bridge CYLD and LUBAC forming the trimeric CYLD:SPATA2:LUBAC complex (Wagner SA et al. 2016; Elliott PR et al. 2016; reviewed in Schlicher L et al. 2017). In TNFα-stimulated human and mouse cells, CYLD:SPATA2:LUBAC is rapidly recruited into the TNFR1 signaling complex (Wagner SA et al. 2016; Elliott PR et al. 2016; Kupka S et al. 2016; Schlicher L et al. 2016; Wei R et al. 2017; reviewed in Schlicher L et al. 2017). Knockdown of SPATA2 selectively abolished CYLD interaction with the TNFR1 complex, without abolishing binding of LUBAC components (Wagner SA et al. 2016). Within the TNFR1 signaling complex, SPATA2 promotes the deubiquitinase activity of CYLD resulting in CYLD-mediated removal of Met1- and K63-linked polyubiquitin chains from specific substrates such as RIPK1 (Wei R et al. 2017). SPATA2 deficiency increased the Met1-linked ubiquitination of RIPK1, which resulted in inhibition of RIPK1 kinase activity and RIPK1-mediated cell death in mouse cells (Wei R et al. 2017). SPATA2 deficiency promoted the production of proinflammatory cytokines in TNFα-treated mice in vivo (Wei R et al. 2017). Further, SPATA2 deficiency protected against TNF-induced cell death in human and mouse cells (Wagner SA et al. 2016; Kupka S et al. 2016; Schlicher L et al. 2016; Wei R et al. 2017). These data suggest that SPATA2 regulates inflammatory signaling and cell death program via linking CYLD and LUBAC to limit LUBAC-mediated Met1-Ub.
This Reactome event shows the recruitment of the CYLD:SPATA2:LUBAC complex to the TNFR1 signaling complex.
TNF-α:TNFR1:TRADD:K63polyUb-RIPK1:BIRC2,3,4 [plasma membrane] + CYLD:SPATA2:LUBAC [cytosol] -> TNF:TNFR1:TRADD:TRAF2:BIRC2/3:K63polyUb-RIPK1:LUBAC:SPATA2:CYLD [plasma membrane]
Where:
  TNF-α:TNFR1:TRADD:K63polyUb-RIPK1:BIRC2,3,4 = complex of TNF-α trimer:TNFR1 trimer, 3 TRAF2, K63polyUb-RIPK1, 3 TRADD, BIRC2,3,4
  TNF-α trimer:TNFR1 trimer = any of TNF-α:TNFR1, soluble TNF-α:TNFR1
  TNF-α:TNFR1 = complex of TNF(1-233) trimer, 3 TNFRSF1A(30-45)
  TNF(1-233) trimer = complex of 3 TNF-a
  soluble TNF-α:TNFR1 = complex of TNF-α trimer, soluble form, 3 TNFRSF1A(30-45)
  TNF-α trimer, soluble form = complex of 3 TNF(77-233)
  K63polyUb-RIPK1: with ubiquitinylated lysine at 377
  BIRC2,3,4 = any of BIRC2, BIRC3, XIAP
  TNF:TNFR1:TRADD:TRAF2:BIRC2/3:K63polyUb-RIPK1:LUBAC:SPATA2:CYLD = complex of TNF-α:TNFR1:TRADD:K63polyUb-RIPK1:BIRC2,3,4, CYLD:SPATA2:LUBAC
Evidence (PubMed): 22420778, 26997266, 28701375, 19109899, 27591049, 17006537, 21455180, 20005846, 27458237, 23806334, 24461064, 35394523, 21455173, 27307491, 22435550, 27545878
Leads to: step 5

5. LUBAC ubiquitinates RIPK1 at K627 in TNFR1 signaling complex
TNF-α ligation to TNF receptor 1 (TNFR1) induces the formation of the TNFR1 signaling complex composed of TNFR1, TRADD (TNFR1-associated death domain), TRAF2 (TNF receptor associated factor-2), RIPK1 (receptor-interacting serin/threonine protein kinase 1), and E3 ubiquitin ligases BIRC2, BIRC3 (cIAP1/2, cellular inhibitor of apoptosis) and LUBAC (linear ubiquitin chain assembly complex) (Micheau O and Tschopp J 2003). The conjugation of K63-linked ubiquitin (Ub) chains by BIRC2/3 to RIPK1 allows further recruitment and activation of the TAK1 (also known as MAP3K7) complex and IκB kinase (IKK) complex which in turn drives activation of NF-kappa-B (Ea CK et al. 2006; Haas et al. 2009). The catalytic activity of LUBAC, composed of HOIL-1L, HOIP, and SHARPIN, specifically generates the N-terminal methionine-linked ubiquitin (Met1-Ub) chains (also known as linear Ub chains) (Kirisako T et al. 2006; Walczak H et al. 2012; Rittinger K & Ikeda F 2017; Fuseya Y & Iwai K 2021). UBE2L3 functions as E2-conjugating enzyme for LUBAC (Lewis MJ et al. 2015; Fu B et al. 2014). LUBAC was shown to catalyze Met1-linked ubiquitination of RIPK1 at K627 upon co-expression of Flag-RIPK1 with Myc-tagged components of LUBAC (HOIP, HOIL1, and SHARPIN) in human embryonic kidney 293T (HEK293T) cells (Tu H et al. 2021). Linear ubiquitination of mouse Ripk1 on K612 (K627 in human) inhibited TNF-α–induced apoptosis and necroptosis in mouse embryonic fibroblast (MEF) cells. Mutagenesis analysis further confirmed the importance of the K627 (K612 in mouse) ubiquitination site of RIPK1 in the TNFR1 signaling pathway (Li X et al. 2020). Further, LUBAC is known to ubiquitinate IKBKG (NEMO), a regulatory component of the IKK complex. LUBAC-mediated IKBKG ubiquitination enhanced IKBKG interaction with the TNFR1 signaling complex and stabilized this protein complex to promote activation of NF-kappa-B (Haas TL et al. 2009). Importantly, deletion of the LUBAC component SHARPIN in mice or mutation of HOIL-1 in humans, leads to hyperinflammatory phenotypes, indicating key roles of LUBAC and linear Ub chains in the response to infection and inflammation (Gerlach B et al. 2011; Ikeda F et al. 2011; Tokunaga F et al. 2011; Boisson B et al. 2012). The data suggest that LUBAC-mediated linear ubiquitylation of RIPK1 limits TNF-α–induced cell death. LUBAC activity is regulated by deubiquitinases (DUBs) such as OTULIN and CYLD, which hydrolyze Ub chains to reverse the modification of target proteins (Takiuchi T et al. 2014). OTULIN and CYLD associate with HOIP, the catalytic subunit of LUBAC, to cleave Ub chains in a linkage-specific fashion. OTULIN exclusively hydrolyzes Met1-Ub, while CYLD disassembles both Met1-Ub and Lys63-Ub (Fiil BK et al. 2013; Harhaj EW and Dixit VM 2012; Hrdinka M et al. 2016; Sato Y 2022). The CYLD interaction with LUBAC is facilitated by spermatogenesis-associated protein 2 (SPATA2) (Elliott PR et al. 2016; Kupka S et al. 2016; Schlicher L et al. 2016; Wagner SA et al. 2016). The CYLD:SPATA2:LUBAC complex is rapidly recruited into the TNFR1 signaling complex to regulate ubiquitination/deubiquitination downstream of TNFR1 (Wagner SA et al. 2016; Elliott PR et al. 2016; Kupka S et al. 2016; Schlicher L et al. 2016; Wei R et al. 2017; reviewed in Schlicher L et al. 2017).
This Reactome event describes LUBAC-mediated Met1-linked polyubiquitination (M1polyUb) of RIPK1 at K627 within the TNFR1 signaling complex.
TNF:TNFR1:TRADD:TRAF2:BIRC2/3:K63polyUb-RIPK1:LUBAC:SPATA2:CYLD [plasma membrane] + Ub:UBE2L3 [cytosol] -> TNF-alpha:TNFR1:TRADD:K63,M1polyUb-RIPK1:BIRC2,3,4:LUBAC:SPATA2:CYLD [plasma membrane] + Ub-C86-UBE2L3 [cytosol]
Catalyst: TNF:TNFR1:TRADD:TRAF2:BIRC2/3:K63polyUb-RIPK1:LUBAC:SPATA2:CYLD [plasma membrane], ubiquitin-protein transferase activity (active unit: LUBAC) (EC 6.3.2.19)
Inhibitors (-): TNF-alpha:TNFR1:TRADD:K63,M1polyUb-RIPK1:BIRC2,3,4:LUBAC:SPATA2:CYLD [plasma membrane] (active unit: CYLD)
Where:
  TNF-alpha:TNFR1:TRADD:K63,M1polyUb-RIPK1:BIRC2,3,4:LUBAC:SPATA2:CYLD = complex of TNF-α trimer:TNFR1 trimer, 3 TRAF2, CYLD:SPATA2:LUBAC, K63,M1polyUb-RIPK1, 3 TRADD, BIRC2,3,4
  K63,M1polyUb-RIPK1: with ubiquitinylated lysine at 377, ubiquitinylated lysine at 627
Evidence (PubMed): 21455181, 22420778, 12887920, 28446710, 34685685, 23104095, 16603398, 34162724, 17006537, 21455180, 33311474, 20005846, 24060851, 21455173, 25640675
Leads to: step 7, step 6

6. CYLD hydrolyses M1polyUb on RIPK1 within the TNFR1 complex
Binding of TNFα to TNF receptor 1 (TNFR1) induces the sequential formation of several signaling complexes, namely complex I and complex IIa/b (Walczak H 2011; Yuan J et al. 2019). These complexes support either cell survival (complex I) or cell death (complex II). The assembly of these complexes is tightly regulated by proteolysis, ubiquitination and phosphorylation of receptor-interacting serine/threonine protein kinase 1 (RIPK1) and other components of the TNFα signaling pathway (reviewed in Yuan J et al. 2019; Varfolomeev E & Vucic D 2022). RIPK1 functions as a key regulator of both cell survival and cell death (reviewed in Ju E et al. 2022). Enzymatically inactive polyubiquitin-bound RIPK1 serves as a scaffold in the TNFR1 signaling complex (complex I) to recruit TAK1 kinase complex and I-kappa-B kinase (IKK) complex contributing to activation of mitogen-activated protein kinase (MAPK) and NF-kappa-B signaling pathways, which regulate expression of pro-survival and inflammatory genes. Deubiquitination of RIPK1 leads to the activation of RIPK1 kinase activity, which promotes RIPK1 kinase-dependent cell death (reviewed in Ju E et al. 2022). Several deubiquitinating enzymes, such as tumor necrosis factor alpha-induced protein 3 (TNFAIP3, known as Zn finger protein A20) or ubiquitin (Ub) carboxyl-terminal hydrolase CYLD, have been implicated in the regulation of RIPK1 activity. CYLD disassembles both Met1- and Lys63-polyUb chains (Fiil BK et al. 2013; Harhaj EW and Dixit VM 2012; Hrdinka M et al. 2016; Sato Y 2022). Upon TNFα stimulation, CYLD is recruited to the TNFR1 signaling complex along with the linear ubiquitin chain assembly complex (LUBAC). Interaction of CYLD with LUBAC is facilitated by spermatogenesis-associated protein 2 (SPATA2) (Elliott PR et al. 2016; Kupka S et al. 2016; Schlicher L et al. 2016; Wagner SA et al. 2016). The CYLD:SPATA2:LUBAC complex is rapidly recruited into the TNFR1 signaling complex to regulate ubiquitination/deubiquitination downstream of TNFR1 (Wagner SA et al. 2016; Elliott PR et al. 2016; Kupka S et al. 2016; Schlicher L et al. 2016; Wei R et al. 2017; reviewed in Schlicher L et al. 2017).
This Reactome event describes CYLD-mediated cleavage of Met1-linked polyubiquitin chains on RIPK1 within the TNFR1 signaling complex. The deubiquitinase activity of CYLD attenuates TNFα-induced NF-kappa-B and MAPK signaling, but promotes cell death.
TNF-alpha:TNFR1:TRADD:K63,M1polyUb-RIPK1:BIRC2,3,4:LUBAC:SPATA2:CYLD [plasma membrane] -> CYLD:SPATA2:LUBAC [cytosol] + TNF-α:TNFR1:TRADD:RIPK1:TRAF2 [plasma membrane] + BIRC2,3,4 [cytosol] + ubiquitin [cytosol]
Catalyst: TNF-alpha:TNFR1:TRADD:K63,M1polyUb-RIPK1:BIRC2,3,4:LUBAC:SPATA2:CYLD [plasma membrane], Met1-linked polyubiquitin deubiquitinase activity (active unit: CYLD)
Inhibitors (-): p-S418-CYLD [cytosol]
Where:
  TNF-α:TNFR1:TRADD:RIPK1:TRAF2 = complex of TNF-α trimer:TNFR1 trimer, 3 TRAF2, RIPK1, 3 TRADD
  p-S418-CYLD: with O-phospho-L-serine at 418
Evidence (PubMed): 22017428, 35522161, 28282038, 36171264, 24098568, 26997266, 28701375, 27591049, 30467385, 23806334, 27458237, 35394523, 22435550, 27307491, 27545878

7. CYLD hydrolyses K63polyUb on RIPK1 within the TNFR1 complex
Binding of TNFα to TNF receptor 1 (TNFR1) induces the sequential formation of several signaling complexes, namely complex I and complex IIa/b (Walczak H 2011; Yuan J et al. 2019). These complexes support either cell survival (complex I) or cell death (complex II). The assembly of these complexes is tightly regulated by proteolysis, ubiquitination and phosphorylation of receptor-interacting serine/threonine protein kinase 1 (RIPK1) and other components of the TNFα signaling pathway (reviewed in Yuan J et al. 2019; Varfolomeev E & Vucic D 2022). RIPK1 functions as a key regulator of both cell survival and cell death (reviewed in Ju E et al. 2022). Enzymatically inactive polyubiquitin-bound RIPK1 serves as a scaffold in the TNFR1 signaling complex (complex I) to recruit TAK1 kinase complex and I-kappa-B kinase (IKK) complex contributing to activation of mitogen-activated protein kinase (MAPK) and NF-kappa-B signaling pathways, which regulate expression of pro-survival and inflammatory genes. Deubiquitination of RIPK1 leads to the activation of RIPK1 kinase activity, which promotes RIPK1 kinase-dependent cell death (reviewed in Ju E et al. 2022). Several deubiquitinating enzymes, such as tumor necrosis factor alpha-induced protein 3 (TNFAIP3, known as Zn finger protein A20) or ubiquitin (Ub) carboxyl-terminal hydrolase CYLD, have been implicated in the regulation of RIPK1 activity. CYLD disassembles both Met1- and Lys63-polyUb chains (Fiil BK et al. 2013; Harhaj EW and Dixit VM 2012; Hrdinka M et al. 2016; Sato Y 2022). Upon TNFα stimulation, CYLD is recruited to the TNFR1 signaling complex along with the linear ubiquitin chain assembly complex (LUBAC). Interaction of CYLD with LUBAC is facilitated by spermatogenesis-associated protein 2 (SPATA2) (Elliott PR et al. 2016; Kupka S et al. 2016; Schlicher L et al. 2016; Wagner SA et al. 2016). The CYLD:SPATA2:LUBAC complex is rapidly recruited into the TNFR1 signaling complex to regulate ubiquitination/deubiquitination downstream of TNFR1 (Wagner SA et al. 2016; Elliott PR et al. 2016; Kupka S et al. 2016; Schlicher L et al. 2016; Wei R et al. 2017; reviewed in Schlicher L et al. 2017).
This Reactome event describes CYLD-mediated cleavage of K63-linked polyubiquitin chains on RIPK1 within the TNFR1 signaling complex. The deubiquitinase activity of CYLD attenuates TNFα-induced NF-kappa-B and MAPK signaling, but promotes cell death.
TNF-alpha:TNFR1:TRADD:K63,M1polyUb-RIPK1:BIRC2,3,4:LUBAC:SPATA2:CYLD [plasma membrane] -> CYLD:SPATA2:LUBAC [cytosol] + TNF-α:TNFR1:TRADD:RIPK1:TRAF2 [plasma membrane] + BIRC2,3,4 [cytosol] + ubiquitin [cytosol]
Catalyst: TNF-alpha:TNFR1:TRADD:K63,M1polyUb-RIPK1:BIRC2,3,4:LUBAC:SPATA2:CYLD [plasma membrane], K63-linked deubiquitinase activity (active unit: CYLD)
Inhibitors (-): p-S418-CYLD [cytosol]
Evidence (PubMed): 22017428, 35522161, 28282038, 36171264, 24098568, 26997266, 28701375, 27591049, 30467385, 23806334, 27458237, 35394523, 22435550, 27307491, 27545878

8. TBK1, IKBKE binds Met1-polyUb within the TNFR1 complex
The catalytic activity of linear ubiquitin chain assembly complex (LUBAC) enables recruitment of TRAF-associated NF-κB activator (TANK) binding kinase 1 (TBK1) and inhibitor-kappa-B kinase (IKK) epsilon (IKKε or IKBKE) to the TNFR1 signaling complex, also known as complex-I (Lafont E et al. 2018; Xu D et al. 2018). LUBAC, composed of the HOIP, HOIL-1L, and SHARPIN subunits, generates linear Met1-linked polyubiquitin chains. HOIP deficiency strongly diminished recruitment of TBK1 or IKBKE to the complex-I in human epithelial cervical carcinoma HeLa cells and lung carcinoma A549 cells (Lafont E et al. 2018). Western blot analysis revealed that TBK1 and IKBKE are recruited to and strongly phosphorylated within the TNFR1 complex in various TNFα-stimulated human cell lines including A549, keratinocyte HaCaT, monocytic U937 and THP-1 cells (Lafont E et al. 2018). Similarly, TBK1 was found to associate with components of the complex-I in the LUBAC-dependent manner in mouse cells (Xu D et al. 2018). IKBKE, but not TBK1, was detected within the TNFR1 complex in human telomerase reverse transcriptase (TERT)-immortalized dermal fibroblasts derived from patients with TBK1 deficiency as a result of loss-of-function mutation at W619* (Taft J et al. 2021). The enzymatic activity of TBK1/IKBKE is initiated by phosphorylation at S172 located in the T loop of the TBK1 and IKKε kinase domains (Shimada T et al. 1999; Kishore N et al. 2002; Gu L et al. 2013). Activated TBK1 and IKBKE are known to trigger phosphorylation of interferon regulatory factor 3 (IRF3) and IRF7 and subsequent expression of type I interferons (IFNs; IFN-α/β) downstream of pattern recognition receptors, such as Toll-like receptors 3 and 4 (TLR3, TLR4), cGAS/STING and RIG-I-like receptors (Fitzgerald KA et al. 2003; Fang R et al. 2017). While TBK1 or IKBKE showed limited effect on TNFα-induced gene expression in human A549 and mouse embryonic fibroblasts (MEF) (Lafont E et al. 2018), both kinases prevented TNFα-induced cell death by suppressing RIPK1 activation in human and mouse cells (Lafont E et al. 2018; Xu D et al. 2018; Taft J et al. 2021). TBK1 and/or IKBKE directly phosphorylate RIPK1 within the TNFR1 signaling complex to prevent RIPK1 kinase-dependent cell death downstream of TNFR1 (Lafont E et al. 2018; Xu D et al. 2018). TBK1 or IKBKE deficiency enhanced TNF-induced autophosphorylation of RIPK1, association of RIPK3 with caspase-8:FADD and phosphorylation of MLKL in human A549 and HeLa cells (Lafont E et al. 2018). Similar findings were reported for mouse cells (Lafont E et al. 2018; Xu D et al. 2018). In vivo studies showed that the embryonic lethality of Tbk1−/− mice was caused by TNFα-stimulated hyperactivation of RIPK1 kinase activity (Xu D et al. 2018). Furthermore, chronic systemic autoinflammation in patients carrying homozygous loss-of-function mutations in TBK1 (W619*, R440* and Y212D) is associated with the enhanced TNFα-induced RIPK1-dependent cell death (Taft J et al. 2021). In addition, TBK1-mediated phosphorylation of CYLD may also control the TNFR1 signaling pathway by regulating the ubiquitination status of RIPK1 (Xu X et al. 2020; Taft J et al. 2021). These data suggest that TBK1 and IKBKE downregulate RIPK1 auto-phosphorylation within the complex-I, thereby preventing TNFα- induced RIPK1-kinase-activity-dependent cell death.
This Reactome event describes TBK1/IKBKE recruitment to and activation within the TNFR1 signaling complex.
2 TBK1, IKBKE [cytosol] + TNF-alpha:TNFR1:TRADD:K63,M1polyUb-RIPK1:BIRC2,3,4:LUBAC:SPATA2:CYLD [plasma membrane] -> TNF-alpha:TNFR1:TRADD:K63,M1polyUb-RIPK1:BIRC2,3,4:LUBAC:SPATA2:CYLD:TBK1,IKBKE [plasma membrane]
Where:
  TBK1, IKBKE = any of IKBKE, TBK1
  TNF-alpha:TNFR1:TRADD:K63,M1polyUb-RIPK1:BIRC2,3,4:LUBAC:SPATA2:CYLD:TBK1,IKBKE = complex of TNF-α trimer:TNFR1 trimer, 3 TRAF2, CYLD:SPATA2:LUBAC, K63,M1polyUb-RIPK1, 3 TRADD, BIRC2,3,4, activated TBK1, IKBKE homodimers
  activated TBK1, IKBKE homodimers = any of p-S172-IKBKE homodimer, p-S172-TBK1 homodimer
  p-S172-IKBKE homodimer = complex of 2 p-S172-IKBKE
  p-S172-IKBKE: with O-phospho-L-serine at 172
  p-S172-TBK1 homodimer = complex of 2 p-S172-TBK1
  p-S172-TBK1: with O-phospho-L-serine at 172
Evidence (PubMed): 34363755, 10421793, 30420664, 12887920, 23478265, 12692549, 32024820, 11839743, 30146158, 29125880

9. TBK1, IKBKE phosphorylate RIPK1 at T189
Binding of TNFα to TNF receptor 1 (TNFR1) induces either cell survival or cell death through the sequential formation of several signaling complexes, namely complex-I, IIa and IIb (Micheau O and Tschopp J 2003; Walczak H 2011). The dynamic assembly of these complexes is tightly regulated by proteolysis, ubiquitination, deubiquitination and phosphorylation of receptor-interacting serine/threonine protein kinase 1 (RIPK1) and other components of the TNFα signaling pathway. The rapidly forming complex-I (the TNFR1 signaling complex) is assembled at the receptor’s cytoplasmic tail and consists of TNFR1, TNFR1-associated death domain (TRADD), TNF receptor associated factor-2 (TRAF2) and RIPK1 (Micheau O and Tschopp J 2003). The activated TNFR1 signaling complex (complex-I) recruits several E3 ubiquitin (Ub) ligases, such as cIAP1/2 cellular inhibitor of apoptosis (BIRC2, BIRC3), mind bomb 2 (MIB2) or linear ubiquitin chain assembly complex (LUBAC) (Micheau O and Tschopp J 2003; Feltham R et al. 2018; Yuan J et al. 2019). K63-linked ubiquitination by BIRC2, BIRC3 and MIB2 as well as LUBAC-mediated Met1-linked linear ubiquitination of RIPK1 and other complex components stabilize the membrane-bound pro-survival TNFR1 signaling complex, while suppressing the formation of the cytosolic death-inducing complex IIa (TRADD:TRAF2:RIPK1:FADD:CASP8) and IIb (RIPK1:RIPK3:MLKL). The catalytic activity of LUBAC also enables recruitment of TRAF-associated NF-κB activator (TANK) binding kinase 1 (TBK1) and inhibitor-kappa-B kinase (IKK) epsilon (IKKε or IKBKE) to the TNFR1 signaling complex (Lafont E et al. 2018; Xu D et al. 2018). LUBAC is composed of the HOIP, HOIL-1L, and SHARPIN subunits. HOIP deficiency strongly diminished recruitment of TBK1 or IKBKE to the complex-I in human cervical carcinoma epithelial HeLa cells and lung carcinoma epithelial A549 cells (Lafont E et al. 2018). Western blot analysis revealed that TBK1 and IKBKE are recruited to and strongly phosphorylated within the TNFR1 complex in various TNFα-stimulated human cell lines including A549, keratinocyte HaCaT, monocytic U937 and THP-1 cells (Lafont E et al. 2018). Similarly, TBK1 was found to associate with components of the complex-I in the LUBAC-dependent manner in mouse cells (Xu D et al. 2018). IKBKE, but not TBK1, was detected within the TNFR1 complex in human telomerase reverse transcriptase (TERT)-immortalized dermal fibroblasts derived from patients with TBK1 deficiency as a result of loss-of-function mutation at W619* (Taft J et al. 2021). The enzymatic activity of TBK1/IKBKE is initiated by phosphorylation at S172 located in the T loop of the TBK1 and IKKε kinase domains (Shimada T et al. 1999; Kishore N et al. 2002; Gu L et al. 2013). Activated TBK1 and IKBKE are known to trigger phosphorylation of interferon regulatory factor 3 (IRF3) and IRF7 and subsequent expression of type I interferons (IFNs; IFN-α/β) downstream of pattern recognition receptors, such as Toll-like receptors 3 and 4 (TLR3, TLR4), cGAS/STING and RIG-I-like receptors (Fitzgerald KA et al. 2003; Fang R et al. 2017). While TBK1 or IKBKE showed limited effect on TNF-induced gene expression in human A549 and mouse embryonic fibroblasts (MEF) (Lafont E et al. 2018), both kinases prevented TNFα-induced cell death by suppressing RIPK1 activation in human and mouse cells (Lafont E et al. 2018; Xu D et al. 2018; Taft J et al. 2021). Mechanistically, TBK1 and/or IKBKE directly phosphorylate RIPK1 within the TNFR1 signaling complex to prevent RIPK1 kinase-dependent cell death signaling downstream of TNFR1 (Lafont E et al. 2018; Xu D et al. 2018). Mass spectrometry analysis suggests that human RIPK1 is phosphorylated by TBK1 at T189 (Xu D et al. 2018). Using a phospho-specific antibody, T189 of RIPK1 was detected as a phosphorylation site upon incubation with TBK1 in in vitro kinase assay and upon co-expression of tagged proteins in human embryonic kidney HEK293T cells. This phosphorylation was inhibited by TBK1/IKBKE inhibitor MRT67307 (Xu D et al. 2018). Phosphorylation of endogenous RIPK1 at T189 was detected in TNF-stimulated Jurkat cells (Xu D et al. 2018). Others reported that TBK1 or IKBKE phosphorylate RIPK1 at multiple residues (Lafont E et al. 2018). Further, TBK1 or IKBKE deficiency enhanced TNF-induced autophosphorylation of RIPK1, association of RIPK3 with caspase-8:FADD and levels of phosphorylated MLKL in human A549 and HeLa cells (Lafont E et al. 2018). Similar findings were reported for mouse cells (Lafont E et al. 2018; Xu D et al. 2018). In vivo studies showed that the embryonic lethality of Tbk1−/− mice was caused by TNFα-stimulated hyperactivation of RIPK1 kinase activity (Xu D et al. 2018). Moreover, chronic systemic autoinflammation in patients carrying homozygous loss-of-function mutations in TBK1 (W619*, R440* and Y212D) is associated with enhanced TNFα-induced RIPK1-dependent cell death (Taft J et al. 2021). In addition, TBK1-mediated phosphorylation of CYLD may also control the TNFR1 signaling pathway by regulating the ubiquitination status of RIPK1 (Xu X et al. 2020; Taft J et al. 2021). These data suggest that TBK1 and IKBKE downregulate RIPK1 auto-phosphorylation within the complex-I, thereby preventing TNFα- induced RIPK1-kinase-activity-dependent cell death.
This Reactome event describes TBK1/IKBKE-mediated phosphorylation of RIPK1 at T189 within the TNFR1 signaling complex.
ATP [cytosol] + TNF-alpha:TNFR1:TRADD:K63,M1polyUb-RIPK1:BIRC2,3,4:LUBAC:SPATA2:CYLD:TBK1,IKBKE [plasma membrane] -> TNF-alpha:TNFR1:TRADD:p-T189,K63,M1polyUb-RIPK1:BIRC2,3,4:LUBAC:SPATA2:CYLD:TBK1,IKBKE [plasma membrane] + ADP [cytosol]
Catalyst: TNF-alpha:TNFR1:TRADD:K63,M1polyUb-RIPK1:BIRC2,3,4:LUBAC:SPATA2:CYLD:TBK1,IKBKE [plasma membrane], protein serine/threonine kinase activity (active unit: activated TBK1, IKBKE homodimers) (EC 2.7.11.-)
Where:
  TNF-alpha:TNFR1:TRADD:p-T189,K63,M1polyUb-RIPK1:BIRC2,3,4:LUBAC:SPATA2:CYLD:TBK1,IKBKE = complex of TNF-α trimer:TNFR1 trimer, K63,M1polyUb, p-T189-RIPK1, 3 TRAF2, CYLD:SPATA2:LUBAC, 3 TRADD, BIRC2,3,4, activated TBK1, IKBKE homodimers
  K63,M1polyUb, p-T189-RIPK1: with ubiquitinylated lysine at 377, ubiquitinylated lysine at 627, O-phospho-L-threonine at 189
Evidence (PubMed): 34363755, 22017428, 10421793, 30420664, 12887920, 32024820, 29642005, 30146158, 30467385, 29125880, 23478265, 12692549, 11839743

10. LUBAC binds OTULIN
The linear ubiquitin (Ub) chain assembly complex (LUBAC) is an E3 ligase that specifically assembles Met1-linked (also known as linear) Ub chains that regulate nuclear factor kappa-B (NF-kappa-B) signaling. Deubiquitinases are key regulators of Ub signaling. OTULIN (also known as FAM105B) is an OTU domain deubiquitinase which specifically disassembles Met1-linked polyUb generated by LUBAC (Keusekotten K et al. 2013; Rivkin E et al. 2013). OTULIN antagonizes processes involving LUBAC, including tumor necrosis factor alpha (TNFalpha), poly(I:C), NOD2 and Wnt signaling (Fiil BK et al. 2013; Keusekotten K et al. 2013; Rivkin E et al. 2013). OTULIN interacts directly with the N-terminal PUB domain of HOIP, a component of the LUBAC complex, via a conserved PUB-interacting motif (PIM) in OTULIN (Elliott PR et al. 2014; Schaeffer V et al. 2014). Furthermore, OTULIN phosphorylation at Tyr56 within PIM was found to prevent the LUBAC:OTULIN complex formation (Elliott PR et al. 2014).
OTULIN + LUBAC -> LUBAC:OTULIN
Takes place in: cytosol
Where:
  LUBAC:OTULIN = complex of OTULIN, LUBAC
Evidence (PubMed): 23806334, 23746843, 23708998, 24726323, 24726327

11. MIB2 binds CFLAR
Mind bomb 1 (MIB1) and MIB2 belong to RING-type E3 ubiquitin (Ub) ligases. Both MIB1 and MIB2 are known to regulate NOTCH signaling through targeting the NOTCH ligands Delta and Jagged for ubiquitination and internalization (reviewed in Dutta D et al 2022). MIB1 and MIB2 have been also implicated in regulation of NF-kappa-B-mediated inflammatory responses, interferon induction and cell death (Zhang L & Gallagher PJ 2009; Stempin CC et al. 2011; Li S et al 2011; Ye JC et al. 2014; Feltham R et al. 2018; Uematsu A et al. 2019). MIB2 has been implicated in regulation of the tumor necrosis factor alpha (TNFα)-induced pathway. Ligation of TNFα to TNF receptor 1 (TNFR1) induces the sequential formation of several signaling complexes to promote either cell survival (complex I) or cell death (complex IIa,b) (Micheau O and Tschopp J 2003; Walczak H 2011; Yuan J et al. 2019). The assembly of these complexes is tightly regulated by proteolysis, ubiquitination and phosphorylation of receptor-interacting serine/threonine protein kinase 1 (RIPK1) and other components of the TNFα signaling pathway (reviewed in Yuan J et al. 2019; Varfolomeev E & Vucic D 2022). The E3 Ub ligase activity of MIB2 controls the TNFα-induced pathway by targeting several components downstream of TNFα:TNFR1, including RIPK1, Ub carboxyl-terminal hydrolase CYLD and cellular FLICE-like inhibitory protein long (FLIP(L) encoded by the CFLAR gene) (Feltham R et al. 2018; Uematsu A et al. 2019; Nakabayashi O et al. 2021). The CFLAR gene is expressed in several isoforms including full length FLIP(L) and short form FLIP(S). MIB2 was found to bind long form, but not short form, of CFLAR (Nakabayashi O et al. 2021). Co-immunoprecipitation (Co-IP) assay identified MIB2:CFLAR interaction upon co-expression of tagged proteins in human embryonic kidney 293T (HEK293T) cells (Nakabayashi O et al. 2021). Co-IP also detected interaction between endogenous CFLAR (FLIP(L)) and MIB2 in human cervical cancer HeLa cells (Nakabayashi O et al. 2021). Immunofluorescence assay revealed that MIB2 co-localized with CFLAR (FLIP(L)) upon co-expression in HEK293T cells. As a homolog of caspase-8 (CASP8), CFLAR controls the pro-apoptotic function of CASP8 within the cytosolic complex-IIa, TRADD:FADD:TRAF2:RIPK1:CASP8. At high expression levels, FLIP(L) functions as an anti-apoptotic molecule, while low expression levels of FLIP(L) promote CASP8 activation. The MIB2:CFLAR interaction was shown to increase stability of CFLAR (FLIP(L)) in TNFα-stimulated HeLa cells and in human colorectal carcinoma HCT116 cells (Nakabayashi O et al. 2021). MIB2 was found to target CFLAR at multiple lysine residues including several sites in the C-terminal domain of CFLAR (FLIP(L)), which is responsible for dimerization with CASP8. MIB2-dependent ubiquitination of CFLAR is thought to affect a proper dimer formation with CASP8, thereby suppressing CASP8 activation and TNFα-induced apoptosis (Nakabayashi O et al. 2021). Similar to MIB2, MIB1 was shown to regulate the TNFα:TNFR1 signaling pathway by binding CFLAR (both long and short forms) upon co-expression of tagged proteins in HEK293 cells. The MIB1:CFLAR interaction decreased the association between CFLAR and CASP8 (Zhang L & Gallagher PJ 2009). However, unlike MIB2, the E3 ligase activity of MIB1 was shown to promote activation of CASP8 and initiation of cell death (Zhang L & Gallagher PJ 2009). More research is needed to clarify MIB1/2-mediated regulation of CFLAR downstream of TNFα:TNFR1.
The data suggest that the E3 ligase activity of MIB2 suppresses the TNF-induced RIPK1 kinase-dependent cell death by attaching polyUb chains to RIPK1 and CYLD, while ubiquitylation of FLIP(L) by MIB2 controls TNFa signaling pathway in a RIPK1 kinase activity-independent manner (Feltham R et al. 2018; Uematsu A et al. 2019; Nakabayashi O et al. 2021)
This Reactome event describes binding of MIB2 to CFLAR (FLIP(L)).
MIB2 + CFLAR(1-480) + Ub:UBE2D1 -> CFLAR:MIB2:Ub:UBE2D1
Takes place in: cytosol
Where:
  Ub:UBE2D1 = complex of Ub-C85-UBE2D1, ubiquitin
  Ub-C85-UBE2D1: with S-(glycyl)-L-cysteine (Cys-Gly) at 85
  CFLAR:MIB2:Ub:UBE2D1 = complex of MIB2, CFLAR(1-480), Ub:UBE2D1
Evidence (PubMed): 22017428, 21896478, 35522161, 12887920, 36171264, 33469115, 29642005, 30467385, 25565632, 21903422, 25142606, 33644958, 19710364
Leads to: step 12

12. MIB2 ubiquitinates CFLAR
The E3 ubiquitin (Ub) ligase activity of mind bomb 2 (MIB2) protein controls the tumor necrosis factor alpha (TNFα)-induced pathway by targeting several downstream components including receptor-interacting serine/threonine protein kinase 1 (RIPK1), Ub carboxyl-terminal hydrolase CYLD and FLICE-like inhibitory protein long (FLIP(L) encoded by the CFLAR gene) (Feltham R et al. 2018; Uematsu A et al. 2019; Nakabayashi O et al. 2021). As a homolog of caspase-8 (CASP8), CFLAR controls the pro-apoptotic function of CASP8 within the cytosolic complex-IIa, TRADD:FADD:TRAF2:RIPK1:CASP8. The CFLAR gene is expressed in several isoforms including full length FLIP(L) and short form FLIP(S) (Yerbes R et al. 2011; Hughes MA et al. 2016). While both FLIP(L) and FLIP(S) form heterodimers with proCASP8, they differentially control CASP8 activation. The regulatory function of FLIP(L) has been found to differ depending on its expression levels. FLIP(L) was shown to inhibit death receptor (DR)-mediated apoptosis only when expressed at high levels, while low cell levels of FLIP(L) enhanced DR signaling to apoptosis (Yerbes R et al. 2011; Hughes MA et al. 2016). The FLIP(S) protein blocks DR-dependent CASP8 activation. MIB2 was found to bind FLIP(L), but not short form, of CFLAR upon co-expression of tagged proteins in human embryonic kidney 293T (HEK293T) cells (Nakabayashi O et al. 2021). Immunoblotting assay using polyUb-specific antibodies recognized K48- and K63- polyUb chains anchored to CFLAR (FLIP(L)) upon co-expression of tagged CFLAR, MIB2 and Ub proteins in HEK293T cells. Similar results were obtained for endogenous FLIP(L) in TNFα-stimulated human cervical cancer HeLa cells. Both K48- and K63- polyUb chains were reduced in MIB2-deficient HeLa cells (Nakabayashi O et al. 2021). In vitro ubiquitination assay showed that MIB2 attached both K48- and K63-linked polyUb chains to CFLAR (FLIP(L)) in the presence of Ub-conjugating enzymes E2D (UBE2D1 or UBE2D2), while UBE2N:UBE2V1 catalyzed conjugation of K63-linkedUb chains (Nakabayashi O et al. 2021). The MIB2:CFLAR interaction was shown to increase stability of CFLAR (FLIP(L)) in TNFα-stimulated HeLa cells and in human colorectal carcinoma HCT116 cells, suggesting that MIB2 regulates FLIP(L) by attaching non-degradable Ub chains formed by K63 or cooperation between K48 and K63 linkage types, but not those containing K48-linkage alone (Nakabayashi O et al. 2021). MIB2 was found to target CFLAR at multiple lysine residues including several sites (i.g., K460, K462, K473, and K474) in the C-terminal domain of CFLAR (FLIP(L)), which is responsible for dimerization with CASP8. MIB2-dependent ubiquitination of CFLAR is thought to affect a proper association with CASP8, thereby suppressing CASP8 activation and TNFα-induced apoptosis (Nakabayashi O et al. 2021).
This Reactome event shows MIB2-mediated K63-linked ubiquitination of CFLAR (FLIP(L)) in the presence of UBE2D proteins.
CFLAR:MIB2:Ub:UBE2D1 -> Ub-C85-UBE2D1 + MIB2 + K63polyUb-CFLAR(1-480)
Takes place in: cytosol
Catalyst: CFLAR:MIB2:Ub:UBE2D1, ubiquitin-protein transferase activity (active unit: MIB2) (EC 6.3.2.19)
Where:
  K63polyUb-CFLAR(1-480): with ubiquitinylated lysine at 460, ubiquitinylated lysine at 462, ubiquitinylated lysine at 473, ubiquitinylated lysine at 474
Evidence (PubMed): 20951169, 31366726, 33469115, 29642005, 26990987